Relations of Homo sapiens EIF4BP6 in Comparative Toxicogenomics Database, through Pathway Commons

EIF4BP6 is affected by methylparaben [PMID 31745603].